Coenzyme A biosynthesis in Rhizobium etli (strain CIAT 652)

Class: Cofactor biosynthesis

Sub-pathway: CoA from (R)-pantothenate
Step 1 of 5: Pantothenate kinase, gene coaA (RHECIAT_CH0000042), UniProt B3PWH7, EC 2.7.1.33
  (R)-pantothenate + ATP = (R)-4'-phosphopantothenate + ADP + H(+) [RHEA:16373]
  Location: Cytoplasm
  Evidence for the pathway: by sequence model
Step 4 of 5: Phosphopantetheine adenylyltransferase, gene coaD (RHECIAT_CH0002165), UniProt B3PZQ8, EC 2.7.7.3
  (R)-4'-phosphopantetheine + ATP + H(+) = 3'-dephospho-CoA + diphosphate [RHEA:19801]
  Cofactors: Mg(2+)
  Location: Cytoplasm
  Function: Reversibly transfers an adenylyl group from ATP to 4'-phosphopantetheine, yielding dephospho-CoA (dPCoA) and pyrophosphate.
  Evidence for the pathway: by sequence model
